Enzyme: BLVRA (biliverdin reductase A)
Species: Homo sapiens
Database: iPTMnet

Substrates (phosphorylation sites) (1):
- PRKCB (protein kinase C beta): T500 (neXtProt); T500 (SIGNOR); PMID 17227757
